Curated chemical-gene interactions, Comparative Toxicogenomics Database (part 2 of 2)
Organism: Homo sapiens

- PRKAA2 protein promotes the reaction [the compound inhibits the reaction [Lipopolysaccharides results in increased expression of MMP1 protein]] (PMID 40010574)
- Arsenic Trioxide promotes the reaction [the compound results in decreased activity of MMP2 protein] (PMID 18294404)
- the compound promotes the reaction [Arsenic Trioxide results in decreased activity of MMP2 protein] (PMID 18294404)
- the compound inhibits the reaction [Lipopolysaccharides results in increased expression of MMP3 mRNA] (PMID 40010574)
- the compound inhibits the reaction [Lipopolysaccharides results in increased expression of MMP3 protein] (PMID 40010574)
- dorsomorphin inhibits the reaction [the compound inhibits the reaction [Lipopolysaccharides results in increased expression of MMP3 mRNA]] (PMID 40010574)
- dorsomorphin inhibits the reaction [the compound inhibits the reaction [Lipopolysaccharides results in increased expression of MMP3 protein]] (PMID 40010574)
- PRKAA1 protein promotes the reaction [the compound inhibits the reaction [Lipopolysaccharides results in increased expression of MMP3 mRNA]] (PMID 40010574)
- PRKAA1 protein promotes the reaction [the compound inhibits the reaction [Lipopolysaccharides results in increased expression of MMP3 protein]] (PMID 40010574)
- PRKAA2 protein promotes the reaction [the compound inhibits the reaction [Lipopolysaccharides results in increased expression of MMP3 mRNA]] (PMID 40010574)
- PRKAA2 protein promotes the reaction [the compound inhibits the reaction [Lipopolysaccharides results in increased expression of MMP3 protein]] (PMID 40010574)
- [the compound co-treated with Niacinamide] results in decreased expression of NAMPT protein (PMID 26712469)
- SRT1720 inhibits the reaction [the compound results in decreased expression of NAMPT protein] (PMID 26712469)
- the compound promotes the reaction [Lipopolysaccharides results in increased expression of NFE2L2 mRNA] (PMID 40010574)
- the compound promotes the reaction [Lipopolysaccharides results in increased expression of NFE2L2 protein] (PMID 40010574)
- NFE2L2 mutant form inhibits the reaction [the compound inhibits the reaction [Glucose results in increased abundance of Reactive Oxygen Species]] (PMID 23954465)
- NFE2L2 mutant form inhibits the reaction [the compound results in increased expression of NGF protein] (PMID 23954465)
- the compound inhibits the reaction [1-Methyl-4-phenylpyridinium results in increased phosphorylation of NFKBIA protein] (PMID 34427876)
- the compound inhibits the reaction [Lipopolysaccharides results in decreased expression of and results in increased phosphorylation of NFKBIA protein] (PMID 40010574)
- the compound inhibits the reaction [Lipopolysaccharides results in decreased expression of NFKBIA protein] (PMID 40010574)
- the compound inhibits the reaction [Glucose results in decreased expression of NGF protein] (PMID 23954465)
- the compound inhibits the reaction [Lipopolysaccharides results in increased expression of NOS2 mRNA] (PMID 40010574)
- the compound inhibits the reaction [Lipopolysaccharides results in increased expression of NOS2 protein] (PMID 40010574)
- dorsomorphin inhibits the reaction [the compound inhibits the reaction [Lipopolysaccharides results in increased expression of NOS2 mRNA]] (PMID 40010574)
- dorsomorphin inhibits the reaction [the compound inhibits the reaction [Lipopolysaccharides results in increased expression of NOS2 protein]] (PMID 40010574)
- PRKAA1 protein promotes the reaction [the compound inhibits the reaction [Lipopolysaccharides results in increased expression of NOS2 mRNA]] (PMID 40010574)
- PRKAA1 protein promotes the reaction [the compound inhibits the reaction [Lipopolysaccharides results in increased expression of NOS2 protein]] (PMID 40010574)
- PRKAA2 protein promotes the reaction [the compound inhibits the reaction [Lipopolysaccharides results in increased expression of NOS2 mRNA]] (PMID 40010574)
- PRKAA2 protein promotes the reaction [the compound inhibits the reaction [Lipopolysaccharides results in increased expression of NOS2 protein]] (PMID 40010574)
- the compound affects the reaction [3'-O-(4-benzoyl)benzoyladenosine 5'-triphosphate results in increased activity of P2RX7 protein] (PMID 21320518)
- Acetylcysteine inhibits the reaction [[the compound co-treated with Cisplatin] results in increased cleavage of PARP1 protein] (PMID 36070022)
- [the compound co-treated with Cisplatin] results in increased cleavage of PARP1 protein (PMID 36070022)
- [the compound co-treated with Niacinamide] results in increased cleavage of PARP1 protein (PMID 26712469)
- 15-deoxyprostaglandin J2 promotes the reaction [the compound affects the localization of and results in increased activity of PPARG protein] (PMID 29408570)
- the compound inhibits the reaction [Bleomycin binds to PPARG protein] (PMID 29408570)
- the compound promotes the reaction [15-deoxyprostaglandin J2 affects the localization of and results in increased activity of PPARG protein] (PMID 29408570)
- the compound results in increased activity of and affects the localization of PPARG protein (PMID 29408570)
- PPARG mRNA results in increased susceptibility to the compound (PMID 29408570)
- PRKAA1 protein promotes the reaction [the compound inhibits the reaction [Lipopolysaccharides results in increased expression of PTGS2 mRNA]] (PMID 40010574)
- PRKAA1 protein promotes the reaction [the compound inhibits the reaction [Lipopolysaccharides results in increased expression of PTGS2 protein]] (PMID 40010574)
- PRKAA1 protein promotes the reaction [the compound inhibits the reaction [Lipopolysaccharides results in increased expression of TNF mRNA]] (PMID 40010574)
- PRKAA1 protein promotes the reaction [the compound inhibits the reaction [Lipopolysaccharides results in increased expression of TNF protein]] (PMID 40010574)
- PRKAA2 protein promotes the reaction [the compound inhibits the reaction [Lipopolysaccharides results in increased expression of PTGS2 mRNA]] (PMID 40010574)
- PRKAA2 protein promotes the reaction [the compound inhibits the reaction [Lipopolysaccharides results in increased expression of PTGS2 protein]] (PMID 40010574)
- PRKAA2 protein promotes the reaction [the compound inhibits the reaction [Lipopolysaccharides results in increased expression of TNF mRNA]] (PMID 40010574)
- PRKAA2 protein promotes the reaction [the compound inhibits the reaction [Lipopolysaccharides results in increased expression of TNF protein]] (PMID 40010574)
- the compound inhibits the reaction [Lipopolysaccharides results in increased expression of PTGS2 mRNA] (PMID 40010574)
- the compound inhibits the reaction [Lipopolysaccharides results in increased expression of PTGS2 protein] (PMID 40010574)
- dorsomorphin inhibits the reaction [the compound inhibits the reaction [Lipopolysaccharides results in increased expression of PTGS2 mRNA]] (PMID 40010574)
- dorsomorphin inhibits the reaction [the compound inhibits the reaction [Lipopolysaccharides results in increased expression of PTGS2 protein]] (PMID 40010574)
- the compound results in increased expression of and results in increased activity of RAC2 protein (PMID 36070022)
- the compound inhibits the reaction [1-Methyl-4-phenylpyridinium results in increased phosphorylation of RELA protein] (PMID 34427876)
- N-(2-(4-bromocinnamylamino)ethyl)-5-isoquinolinesulfonamide inhibits the reaction [the compound results in decreased expression of SI mRNA] (PMID 20229011)
- [the compound co-treated with Niacinamide] results in decreased expression of SIRT1 protein (PMID 26712469)
- SRT1720 inhibits the reaction [the compound results in decreased expression of SIRT1 protein] (PMID 26712469)
- [the compound co-treated with Niacinamide] results in decreased expression of SIRT2 protein (PMID 26712469)
- [the compound co-treated with Niacinamide] results in decreased expression of SIRT3 protein (PMID 26712469)
- the compound promotes the reaction [Lipopolysaccharides results in increased expression of SOD2 mRNA] (PMID 40010574)
- the compound promotes the reaction [Lipopolysaccharides results in increased expression of SOD2 protein] (PMID 40010574)
- the compound inhibits the reaction [1-Methyl-4-phenylpyridinium results in increased expression of TNF protein] (PMID 34427876)
- the compound inhibits the reaction [Lipopolysaccharides results in increased expression of and results in increased secretion of TNF protein] (PMID 40010574)
- the compound inhibits the reaction [Lipopolysaccharides results in increased expression of TNF mRNA] (PMID 40010574)
- dorsomorphin inhibits the reaction [the compound inhibits the reaction [Lipopolysaccharides results in increased expression of TNF mRNA]] (PMID 40010574)
- dorsomorphin inhibits the reaction [the compound inhibits the reaction [Lipopolysaccharides results in increased expression of TNF protein]] (PMID 40010574)
- TOP2A protein affects the susceptibility to the compound (PMID 23747414)
- [the compound co-treated with Niacinamide] results in increased expression of and results in increased acetylation of TP53 protein (PMID 26712469)
- the compound results in increased phosphorylation of and results in increased acetylation of TP53 protein (PMID 26712469)

Effects on cell and tissue processes:
- the compound inhibits the reaction [[Mustard Gas results in increased necrotic cell death] which results in increased adenylate kinase activity], in Keratinocytes, Cell Line, Transformed (PMID 28916288)
- the compound results in increased AMP-activated protein kinase activity, in Hep G2 Cells (PMID 28038998)
- Acetylcysteine inhibits the reaction [[Cisplatin co-treated with the compound] results in increased apoptotic process], in Lung, Cell Line, Tumor (PMID 36070022)
- the compound inhibits the reaction [1-Methyl-4-phenylpyridinium results in increased apoptotic process], in Neurons, Cell Line, Tumor (PMID 34427876)
- the compound inhibits the reaction [[Mustard Gas results in increased nucleosome assembly] which results in increased apoptotic process], in Keratinocytes, Cell Line, Transformed (PMID 28916288)
- the compound results in increased apoptotic process, in Bone and Bones, Cell Line, Tumor (PMID 27311644)
- the compound results in increased apoptotic process, in Blood, Cell Line, Tumor (PMID 27311644)
- [Cisplatin co-treated with the compound] results in increased apoptotic process, in Lung, Cell Line, Tumor (PMID 36070022)
- KPNA4 protein affects the reaction [the compound inhibits the reaction [1-Methyl-4-phenylpyridinium results in increased apoptotic process]], in Neurons, Cell Line, Tumor (PMID 34427876)
- LINC00943 inhibits the reaction [the compound inhibits the reaction [1-Methyl-4-phenylpyridinium results in increased apoptotic process]], in Neurons, Cell Line, Tumor (PMID 34427876)
- MIR142 affects the reaction [the compound inhibits the reaction [1-Methyl-4-phenylpyridinium results in increased apoptotic process]], in Neurons, Cell Line, Tumor (PMID 34427876)
- [Niacinamide co-treated with the compound] results in increased apoptotic process, in Hep G2 Cells (PMID 26712469)
- [the compound co-treated with Niacinamide] results in decreased ATP biosynthetic process, in Hep G2 Cells, Mitochondria (PMID 26712469)
- the compound promotes the reaction [[Cisplatin results in increased autophagosome organization] which results in increased autophagosome], in Lung, Cell Line, Tumor (PMID 36070022)
- the compound promotes the reaction [[Sirolimus results in increased autophagosome organization] which results in increased autophagosome], in Lung, Cell Line, Tumor (PMID 36070022)
- [the compound results in increased autophagosome organization] which results in increased autophagosome, in Lung, Cell Line, Tumor (PMID 36070022)
- Cisplatin promotes the reaction [[the compound results in increased autophagosome organization] which results in increased autophagosome], in Lung, Cell Line, Tumor (PMID 36070022)
- Sirolimus promotes the reaction [[the compound results in increased autophagosome organization] which results in increased autophagosome], in Lung, Cell Line, Tumor (PMID 36070022)
- the compound results in increased autophagosome organization, in Lung, Cell Line, Tumor (PMID 36070022)
- the compound inhibits the reaction [EGF protein results in increased cell chemotaxis], in Ovary, Cell Line, Tumor (PMID 33325633)
- the compound results in decreased cell chemotaxis, in Ovary, Cell Line, Tumor (PMID 33325633)
- the compound results in decreased cell cycle, in Stomach, Cell Line, Tumor (PMID 9858922)
- BBC3 protein affects the reaction [the compound results in decreased cell population proliferation], in Hep G2 Cells (PMID 26712469)
- BCL2L11 protein affects the reaction [the compound promotes the reaction [Niacinamide results in decreased cell population proliferation]], in Hep G2 Cells (PMID 26712469)
- BCL2L11 protein affects the reaction [the compound results in decreased cell population proliferation], in Hep G2 Cells (PMID 26712469)
- the compound promotes the reaction [Niacinamide results in decreased cell population proliferation], in Hep G2 Cells (PMID 26712469)
- the compound results in decreased cell population proliferation, in Hep G2 Cells (PMID 26712469)
- the compound results in decreased cell population proliferation, in Bone and Bones, Cell Line, Tumor (PMID 27311644)
- the compound results in decreased cell population proliferation, in Blood, Cell Line, Tumor (PMID 27311644)
- the compound results in decreased cell population proliferation, in HCT116 Cells (PMID 36822301)
- the compound results in decreased cell population proliferation, in Colon, Cell Line, Tumor (PMID 36822301)
- the compound results in increased cell population proliferation, in Bone Marrow, Mesenchymal Stem Cells, Cells, Cultured (PMID 26478571)
- IGF2BP3 protein inhibits the reaction [the compound results in decreased cell population proliferation], in HCT116 Cells (PMID 36822301)
- IGF2BP3 protein inhibits the reaction [the compound results in decreased cell population proliferation], in Colon, Cell Line, Tumor (PMID 36822301)
- SRT1720 affects the reaction [the compound promotes the reaction [Niacinamide results in decreased cell population proliferation]], in Hep G2 Cells (PMID 26712469)
- the compound affects cellular component organization, in Bone and Bones, Cell Line, Tumor (PMID 35483669)
- Acetylcysteine inhibits the reaction [the compound promotes the reaction [Cisplatin results in decreased cellular metabolic process]], in Lung, Cell Line, Tumor (PMID 36070022)
- the compound inhibits the reaction [1-Methyl-4-phenylpyridinium results in decreased cellular metabolic process], in Neurons, Cell Line, Tumor (PMID 34427876)
- the compound promotes the reaction [Cisplatin results in decreased cellular metabolic process], in Lung, Cell Line, Tumor (PMID 36070022)
- the compound results in decreased cellular metabolic process, in Ovary, Cell Line, Tumor (PMID 33325633)
- the compound results in decreased cellular metabolic process, in Stomach, Cell Line, Tumor (PMID 37142148)
- KPNA4 protein inhibits the reaction [the compound inhibits the reaction [1-Methyl-4-phenylpyridinium results in decreased cellular metabolic process]], in Neurons, Cell Line, Tumor (PMID 34427876)
- LINC00943 inhibits the reaction [the compound inhibits the reaction [1-Methyl-4-phenylpyridinium results in decreased cellular metabolic process]], in Neurons, Cell Line, Tumor (PMID 34427876)
- MIR142 affects the reaction [the compound inhibits the reaction [1-Methyl-4-phenylpyridinium results in decreased cellular metabolic process]], in Neurons, Cell Line, Tumor (PMID 34427876)
- the compound affects cellular response to DNA damage stimulus, in Hep G2 Cells (PMID 23747414)
- [the compound co-treated with Niacinamide] results in increased cellular response to DNA damage stimulus, in Hep G2 Cells (PMID 26712469)
- the compound inhibits the reaction [[1-Methyl-4-phenylpyridinium results in increased detection of oxidative stress] which results in increased abundance of Malondialdehyde], in Neurons, Cell Line, Tumor (PMID 34427876)
- KPNA4 protein inhibits the reaction [the compound inhibits the reaction [[1-Methyl-4-phenylpyridinium results in increased detection of oxidative stress] which results in increased abundance of Malondialdehyde]], in Neurons, Cell Line, Tumor (PMID 34427876)
- LINC00943 inhibits the reaction [the compound inhibits the reaction [[1-Methyl-4-phenylpyridinium results in increased detection of oxidative stress] which results in increased abundance of Malondialdehyde]], in Neurons, Cell Line, Tumor (PMID 34427876)
- MIR142 affects the reaction [the compound inhibits the reaction [[1-Methyl-4-phenylpyridinium results in increased detection of oxidative stress] which results in increased abundance of Malondialdehyde]], in Neurons, Cell Line, Tumor (PMID 34427876)
- the compound inhibits the reaction [1-Methyl-4-phenylpyridinium results in decreased DNA biosynthetic process], in Neurons, Cell Line, Tumor (PMID 34427876)
- KPNA4 protein inhibits the reaction [the compound inhibits the reaction [1-Methyl-4-phenylpyridinium results in decreased DNA biosynthetic process]], in Neurons, Cell Line, Tumor (PMID 34427876)
- LINC00943 inhibits the reaction [the compound inhibits the reaction [1-Methyl-4-phenylpyridinium results in decreased DNA biosynthetic process]], in Neurons, Cell Line, Tumor (PMID 34427876)
- MIR142 affects the reaction [the compound inhibits the reaction [1-Methyl-4-phenylpyridinium results in decreased DNA biosynthetic process]], in Neurons, Cell Line, Tumor (PMID 34427876)
- the compound affects DNA conformation change, in Hep G2 Cells (PMID 23747414)
- the compound inhibits the reaction [TOP1 protein affects DNA conformation change], in Hep G2 Cells (PMID 23747414)
- [the compound affects mitotic cell cycle process] which results in increased G0 to G1 transition, in HCT116 Cells (PMID 36822301)
- IGF2BP3 protein affects the reaction [[the compound affects mitotic cell cycle process] which results in increased G0 to G1 transition], in HCT116 Cells (PMID 36822301)
- [Niacinamide co-treated with the compound] results in decreased glutathione biosynthetic process, in Hep G2 Cells (PMID 26712469)
- the compound inhibits the reaction [[Fatty Acids co-treated with INS protein] results in increased lipid biosynthetic process], in Hep G2 Cells (PMID 24648896)
- the compound results in increased long-chain fatty acid import into cell, in Hep G2 Cells (PMID 28038998)
- CD36 protein promotes the reaction [the compound results in increased long-chain fatty acid import into cell], in Hep G2 Cells (PMID 28038998)
- CEBPB protein promotes the reaction [the compound results in increased long-chain fatty acid import into cell], in Hep G2 Cells (PMID 28038998)
- sulfo-N-succinimidyl oleate inhibits the reaction [the compound results in increased long-chain fatty acid import into cell], in Hep G2 Cells (PMID 28038998)
- the compound results in increased lysosomal lumen pH elevation, in Lung, Cell Line, Tumor, Lysosomes (PMID 36070022)
- GSK2795039 inhibits the reaction [the compound results in increased lysosomal lumen pH elevation], in Lung, Cell Line, Tumor, Lysosomes (PMID 36070022)
- the compound results in increased mesenchymal cell differentiation involved in bone development, in Bone Marrow, Mesenchymal Stem Cells, Cells, Cultured (PMID 26478571)
- the compound promotes the reaction [Cisplatin results in decreased mitochondrion organization], in Lung, Cell Line, Tumor, Mitochondria (PMID 36070022)
- the compound results in decreased mitochondrion organization, in Lung, Cell Line, Tumor, Mitochondria (PMID 36070022)
- the compound affects mitotic cell cycle process, in HCT116 Cells (PMID 36822301)
- the compound inhibits the reaction [Mustard Gas results in increased necrotic cell death], in Keratinocytes, Cell Line, Transformed (PMID 28916288)
- the compound results in increased negative regulation of cell population proliferation, in Myeloid Cells, Cell Line, Tumor (PMID 29687521)
- the compound results in increased negative regulation of cell population proliferation, in HEK293 Cells (PMID 39861090)
- the compound results in increased negative regulation of mitochondrial membrane potential, in Hep G2 Cells (PMID 30818834)
- the compound results in increased negative regulation of mitotic cell cycle, in Hep G2 Cells (PMID 23747414)
- [Niacinamide co-treated with the compound] results in increased negative regulation of mitotic cell cycle, in Hep G2 Cells (PMID 26712469)
- [2-chloro-5-nitrobenzanilide results in increased negative regulation of response to drug] which results in decreased susceptibility to the compound, in Colon, Fibroblasts, Cell Line (PMID 29408570)
- the compound inhibits the reaction [Mustard Gas results in increased nucleosome assembly], in Keratinocytes, Cell Line, Transformed (PMID 28916288)
- 2-(2-amino-3-methoxyphenyl)-4H-1-benzopyran-4-one inhibits the reaction [the compound results in increased positive regulation of ERK1 and ERK2 cascade], in Hep G2 Cells (PMID 28038998)
- the compound results in increased positive regulation of ERK1 and ERK2 cascade, in Hep G2 Cells (PMID 28038998)
- the compound inhibits the reaction [Hydrogen Peroxide results in increased positive regulation of intrinsic apoptotic signaling pathway in response to hydrogen peroxide], in Cell Line, Tumor (PMID 36186093)
- the compound results in increased positive regulation of lipid storage, in Hep G2 Cells (PMID 28038998)
- CD36 protein promotes the reaction [the compound results in increased positive regulation of lipid storage], in Hep G2 Cells (PMID 28038998)
- CEBPB protein promotes the reaction [the compound results in increased positive regulation of lipid storage], in Hep G2 Cells (PMID 28038998)
- sulfo-N-succinimidyl oleate inhibits the reaction [the compound results in increased positive regulation of lipid storage], in Hep G2 Cells (PMID 28038998)
- 15-deoxyprostaglandin J2 promotes the reaction [the compound results in increased positive regulation of protein import into nucleus], in Colon, Fibroblasts, Cell Line (PMID 29408570)
- 15-deoxyprostaglandin J2 promotes the reaction [[the compound results in increased positive regulation of protein import into nucleus] which affects the localization of PPARG protein], in Colon, Fibroblasts, Cell Line (PMID 29408570)
- the compound promotes the reaction [15-deoxyprostaglandin J2 results in increased positive regulation of protein import into nucleus], in Colon, Fibroblasts, Cell Line (PMID 29408570)
- the compound promotes the reaction [[15-deoxyprostaglandin J2 results in increased positive regulation of protein import into nucleus] which affects the localization of PPARG protein], in Colon, Fibroblasts, Cell Line (PMID 29408570)
- the compound results in increased positive regulation of protein import into nucleus, in Colon, Fibroblasts, Cell Line (PMID 29408570)
- [the compound results in increased positive regulation of protein import into nucleus] which affects the localization of PPARG protein, in Colon, Fibroblasts, Cell Line (PMID 29408570)
- the compound results in increased positive regulation of protein serine/threonine kinase activity, in Hep G2 Cells (PMID 28038998)
- ATF3 protein promotes the reaction [the compound inhibits the reaction [Lipopolysaccharides results in increased positive regulation of reactive oxygen species biosynthetic process]], in Joints, Synovial Membrane, Cell Line, Tumor (PMID 40010574)
- the compound inhibits the reaction [[Hydrogen Peroxide results in increased positive regulation of reactive oxygen species biosynthetic process] which results in increased abundance of Reactive Oxygen Species], in Cell Line, Tumor (PMID 36186093)
- the compound inhibits the reaction [Lipopolysaccharides results in increased positive regulation of reactive oxygen species biosynthetic process], in Joints, Synovial Membrane, Cell Line, Tumor (PMID 40010574)
- the compound results in increased positive regulation of sequestering of triglyceride, in Hep G2 Cells (PMID 28038998)
- [the compound results in increased positive regulation of sequestering of triglyceride] which affects the localization of CD36 protein, in Hep G2 Cells (PMID 28038998)
- [the compound co-treated with Niacinamide] results in increased protein acetylation, in Hep G2 Cells (PMID 26712469)
- the compound results in increased protein acetylation, in Hep G2 Cells (PMID 26712469)
- [IGF2BP3 protein co-treated with the compound] results in increased protein ubiquitination, in HCT116 Cells (PMID 36822301)
- [the compound co-treated with Niacinamide] results in increased reactive oxygen species biosynthetic process, in Hep G2 Cells, Mitochondria (PMID 26712469)
- the compound results in increased reactive oxygen species biosynthetic process, in Hep G2 Cells, Mitochondria (PMID 26712469)
- the compound affects reactive oxygen species metabolic process, in Lung, Cell Line, Tumor, Intracellular Space (PMID 36070022)
- [the compound affects reactive oxygen species metabolic process] which results in increased abundance of Hydrogen Peroxide, in Lung, Cell Line, Tumor, Intracellular Space (PMID 36070022)
- [Cisplatin co-treated with the compound] affects reactive oxygen species metabolic process, in Lung, Cell Line, Tumor, Intracellular Space (PMID 36070022)
- [[Cisplatin co-treated with the compound] affects reactive oxygen species metabolic process] which results in increased abundance of Reactive Oxygen Species, in Lung, Cell Line, Tumor, Intracellular Space (PMID 36070022)
- GSK2795039 inhibits the reaction [[the compound affects reactive oxygen species metabolic process] which results in increased abundance of Hydrogen Peroxide], in Lung, Cell Line, Tumor, Intracellular Space (PMID 36070022)
- the compound affects regulation of DNA-templated transcription, in Bone and Bones, Cell Line, Tumor (PMID 35483669)
- [the compound co-treated with Niacinamide] affects regulation of mitochondrial membrane potential, in Hep G2 Cells, Mitochondria (PMID 26712469)
- the compound inhibits the reaction [1-Methyl-4-phenylpyridinium results in decreased superoxide dismutase activity], in Neurons, Cell Line, Tumor (PMID 34427876)
- KPNA4 protein inhibits the reaction [the compound inhibits the reaction [1-Methyl-4-phenylpyridinium results in decreased superoxide dismutase activity]], in Neurons, Cell Line, Tumor (PMID 34427876)
- LINC00943 inhibits the reaction [the compound inhibits the reaction [1-Methyl-4-phenylpyridinium results in decreased superoxide dismutase activity]], in Neurons, Cell Line, Tumor (PMID 34427876)
- MIR142 affects the reaction [the compound inhibits the reaction [1-Methyl-4-phenylpyridinium results in decreased superoxide dismutase activity]], in Neurons, Cell Line, Tumor (PMID 34427876)
- the compound results in decreased wound healing, spreading of cells, in Ovary, Cell Line, Tumor (PMID 33325633)

Compound: Berberine (MeSH D001599)
